Target: GABAA receptor γ2 subunit
Class: ligand-gated ion channel
Family: GABAA receptors
Genes: human GABRG2; mouse Gabrg2; rat Gabrg2

Ligands:
TBPS (channel blocker, non-selective; human)
picrotoxin (channel blocker, non-selective; human)